Possible Homo sapiens genes, matched automatically to the figure's text: ATF4, LCN2, IL6, S1PR1, IL6R, STAT3

Caption: Mode of action summarizing the regulation of LCN2 expressi on by NF-κB, ATF4, and STAT3 transcription factors. (A) NF-κB signalling pathway induced LCN2 expression; (B) ER stress initiated ATF4 signalling pathway upregulated LCN2 expression in a Ca2+-dependent manner; (C) IL-6-stimulated STAT3-mediated signalling pathway increased LCN2 expression
Paper: Oncogenic and tumor-suppressive roles of Lipocalin 2 (LCN2) in tumor progression. BAOXING HUANG, et al. Oncol Res. 2025;33(3). PMC11915076, F1
Pathway figure: Oncogenic and tumor-suppressive roles of Lipocalin 2 (LCN2) in tumor progression
